superpathway of pyrimidine deoxyribonucleotides de novo biosynthesis

Organism: Arabidopsis thaliana
Source: AraCyc 15.0

Identifier: PWY-7211
Pathway class: Pyrimidine Deoxyribonucleotide De Novo Biosynthesis
Sub-pathways: UTP and CTP de novo biosynthesis; UMP biosynthesis I; superpathway of pyrimidine ribonucleotides de novo biosynthesis; pyrimidine deoxyribonucleotides de novo biosynthesis I
Linked pathways: L-glutamine -> L-glutamine biosynthesis I; L-aspartate -> L-aspartate biosynthesis; 5-phospho-α-D-ribose 1-diphosphate -> PRPP Biosynthesis
Evidence: experimental
References: PMID 16669783

Summary:
General Background

Pyrimidine and purine nucleoside triphosphates are the activated precursors of DNA and RNA. The pyrimidine deoxyribonucleoside triphosphate dCTP and dTTP are incorporated into DNA while the ribonucleoside triphosphates CTP and UTP are incorporated into RNA. In addition, their diphosphates form activated derivatives of other molecules, such as UDP-α-D-glucose, CMP-3-deoxy-β-D-manno-octulosonate and dTDP-α-D-fucopyranose, for use in biosynthesis of polysaccharides, glycoproteins and phospholipids [PMID 9576794, 12369616, 16024685, 16669783].

In addition to de novo biosynthesis, salvage pathways reutilize exogenous free bases and nucleosides and some of the resulting pyrimidine nucleotides can enter the de novo biosynthesis pathways (see pyrimidine ribonucleosides salvage I, pyrimidine nucleobases salvage I and pyrimidine deoxyribonucleosides salvage). The de novo biosynthetic pathways consume relatively large amounts of high energy phosphate and reducing power, and thus organisms prefer to use salvage pathways when possible. However, the de novo biosynthetic pathways are necessary when exogenous precursors are limiting. In order to conserve resources, the de novo pathways are regulated both by allosteric enzymes and at the gene expression level. These essential, evolutionarily conserved biosynthetic and salvage pathways are found in both prokaryotes and eukaryotes.

The pyrimidine nucleotide de novo biosynthetic pathway derives in part from the central metabolic precursors oxaloacetate and D-ribose 5-phosphate. L-aspartate, a precursor of pyrimidine ribonucleotides, is derived from oxaloacetate, which is generated in the TCA cycle.

About This Pathway

This superpathway illustrates the universal do novo biosynthetic route for producing pyrimidine ribonucleotides (CDP and UDP), and the most common route in which these ribonucleotides are converted to the deoxyribonucleotides, including the DNA-specific thymine deoxyribonucleoside triphosphate dTTP. This pathway is universal, and is found in archaea, bacteria, fungi, plants and animals.

Deoxyribonucleotides are synthesized by reduction of ribonucleotides at the C2' position, which in this pathway is catalyzed by the rate-limiting enzyme EC 1.17.4.1, ribonucleoside-diphosphate reductase. Since this enzyme, which plays a central role in DNA replication and repair, can only perform the reduction of nucleoside-diphosphates, the conversion of the product of de novo biosynthesis, UMP, to a deoxyuridine form requires phosphorylation to UDP followed by reduction to dUDP. Likewise, reduction of the first cytidine-nucleotide that is formed de novo, CTP, to a deoxycytidine form requires dephosphorylation to CDP followed by reduction to dCDP.

Formation of the DNA-specific end product dTTP requires reductive methylation of dUMP to dTMP by 5,10-methylenetetrahydropteroyl mono-L-glutamate catalyzed by thymidylate synthase (EC 2.1.1.45). The enzyme only accepts the mono-phosphorylated form dUMP. Thus, the first deoxyuridine nucleotide that is formed, dUDP, needs to be converted to the monophosphate form. This is done in two steps - phosphorylation to dUTP, followed by the removal of a diphosphate group, resulting in dUMP.

Once dTMP is formed, two phosphorylations follow to form dTTP. The first step is catalyzed by the highly specific thymidylate kinase, while the second step is catalyzed by the broad substrate range enzyme nucleoside diphosphate kinase.

In organisms that contain the enzyme dCTP deaminase (EC 3.5.4.13"), a second route forms dUMP from dCDP. dCDP is phosphorylated to dCTP, followed by deamination to dUTP and hydrolysis to dUMP (see pyrimidine deoxyribonucleotides de novo biosynthesis II).

Steps:
[UMP biosynthesis I]
1. 2 ATP + L-glutamine + hydrogencarbonate + H2O => 2 H+ + L-glutamate + 2 ADP + phosphate + carbamoyl phosphate (EC 6.3.5.5; CARBPSYN-RXN)
   enzyme: carbamoylphosphate synthase, encoded by AT1G29900.1 + AT3G27740.1; evidence: author statement, PMID 19555410
2. L-aspartate + carbamoyl phosphate => H+ + N-carbamoyl-L-aspartate + phosphate (EC 2.1.3.2; ASPCARBTRANS-RXN)
   enzyme: aspartate carbamoyltransferase, encoded by AT3G20330.1; evidence: experimental, PMID 8041358
3. H+ + N-carbamoyl-L-aspartate => (S)-dihydroorotate + H2O (EC 3.5.2.3; DIHYDROOROT-RXN)
   enzyme: dihydroorotase, encoded by AT4G22930.1; evidence: computational, experimental, PMID 12369616
4. an electron-transfer quinone + (S)-dihydroorotate [in] => an electron-transfer quinol + orotate [in] (EC 1.3.5.2; DIHYDROOROTATE-DEHYDROGENASE-RXN; location: inner membrane (sensu Gram-negative Bacteria))
   enzyme: dihydroorotate dehydrogenase (quinone), encoded by AT5G23300.1; evidence: computational
5. 5-phospho-α-D-ribose 1-diphosphate + orotate => orotidine 5'-phosphate + diphosphate (EC 2.4.2.10; OROPRIBTRANS-RXN)
   enzyme: UMP synthase (orotate phosphoribosyltransferase), encoded by AT3G54470.1; evidence: experimental, PMID 8041358
6. H+ + orotidine 5'-phosphate => CO2 + UMP (EC 4.1.1.23; OROTPDECARB-RXN)
   enzyme: UMP synthase (orotidine-5'-phosphate decarboxylase activity), encoded by AT3G54470.1; evidence: computational, experimental, PMID 8041358
[UTP and CTP de novo biosynthesis]
7. ATP + UMP => ADP + UDP (EC 2.7.4.22, 2.7.4.14; RXN-12002)
   enzyme: UMP kinase, encoded by AT3G10030.1, AT3G60961.1, AT3G60180.1, AT3G18680.2, AT4G25280.1; evidence: computational
   enzyme: UMP kinase, encoded by AT5G26667.1; inhibited by 5',5'''-diadenosine pentaphosphate (competitive); Km ATP 29.3 µM, UMP 152.9 µM; evidence: experimental, PMID 9576794, 9784243
8. UDP + ATP => UTP + ADP (EC 2.7.4.6; UDPKIN-RXN)
   enzyme: nucleoside-diphosphate kinase, encoded by AT4G09320.1; evidence: computational
   enzyme: nucleoside-diphosphate kinase, encoded by AT5G63310.1; evidence: experimental, PMID 15465053, 15561724, 12506203, 15927941
9. ATP + UTP + L-glutamine + H2O => 2 H+ + ADP + phosphate + CTP + L-glutamate (EC 6.3.4.2; CTPSYN-RXN)
   enzyme: CTP synthase, encoded by AT2G34890.1, AT4G20320.1, AT1G30820.1, AT3G12670.1, AT4G02120.2; evidence: computational
[pyrimidine deoxyribonucleotides de novo biosynthesis I]
10. UDP + a reduced thioredoxin => dUDP + an oxidized thioredoxin + H2O (EC 1.17.4.1; UDPREDUCT-RXN)
   enzyme: ribonucleoside-diphosphate reductase, encoded by AT5G40942.1; evidence: experimental, PMID 16399800
   enzyme: ribonucleoside-diphosphate reductase, encoded by AT3G23580.1 + AT2G21790.1; cofactors: binuclear non-heme iron cluster; evidence: experimental, PMID 10542051, 17346262, 7821432
11. dUDP + ATP => dUTP + ADP (EC 2.7.4.6; DUDPKIN-RXN)
   enzyme: nucleoside-diphosphate kinase, encoded by AT4G09320.1; evidence: computational
12. H2O + dUTP => H+ + dUMP + diphosphate (EC 3.6.1.23, 3.6.1.9; DUTP-PYROP-RXN)
   enzyme: dUTP diphosphatase, encoded by DUT (AT3G46940); cofactors: Mg2+; evidence: experimental, PMID 17565183
   enzyme: deoxyuridine triphosphatase, encoded by AT3G46940.2; evidence: computational
13. a 5,10-methylenetetrahydrofolate + dUMP => dTMP + a 7,8-dihydrofolate (EC 2.1.1.45; THYMIDYLATESYN-RXN)
   enzyme: dihydrofolate reductase/thymidylate synthase, encoded by AT4G34570.1, AT2G16370.1; evidence: computational
   enzyme: thymidylate synthase, encoded by AT2G21550.1; evidence: computational
   enzyme: thymidylate synthase, encoded by AT4G34570.1; evidence: computational, PMID 8374616
14. dTMP + ATP => ADP + dTDP (EC 2.7.4.12, 2.7.4.13, 2.7.4.9; DTMPKI-RXN)
   enzyme: dTMP kinase, encoded by AT5G59440.3; evidence: computational
15. dTDP + ATP => dTTP + ADP (EC 2.7.4.6; DTDPKIN-RXN)
   enzyme: nucleoside-diphosphate kinase, encoded by AT4G09320.1; evidence: computational
16. H2O + CTP => H+ + phosphate + CDP (EC 3.6.1.15; RXN-12195)
   enzyme: CTP phosphatase, encoded by AT5G66005.3; evidence: computational
17. CDP + a reduced thioredoxin => dCDP + an oxidized thioredoxin + H2O (EC 1.17.4.1; CDPREDUCT-RXN)
   enzyme: ribonucleoside-diphosphate reductase, encoded by AT5G40942.1; evidence: experimental, PMID 16399800
   enzyme: ribonucleoside-diphosphate reductase, encoded by AT3G23580.1 + AT2G21790.1; cofactors: binuclear non-heme iron cluster; evidence: experimental, PMID 10542051, 17346262, 7821432
18. dCDP + ATP => dCTP + ADP (EC 2.7.4.6; DCDPKIN-RXN)
   enzyme: nucleoside-diphosphate kinase, encoded by AT4G09320.1; evidence: computational

Genes (44): CARB, CARA, PYRB, PYR4, PYRD, AT3G54470, AT3G10030, AT3G60961, AT3G60180, PYR6, AT3G18680, AT4G25280, NDPK1, NDPK2, AT2G34890, AT4G20320, AT1G30820, emb2742, AT4G02120, RNR2B, RNR2A, RNR1, DUT1, THY-2, AT2G21550, THY-1, ZEU1, AT5G66005, AT4G29700, AT4G29690, AT4G29680, AT4G29710, AT2G22530, APY1, APY2, AT2G02970, AT1G14250, AT4G19180, AT1G14230, AT1G14240, AT4G23900, AT1G17410, AT4G23895, NDPK3
